peroxidase
Rhea reaction RHEA:56136

Enzyme classification: EC 1.11.1.7, peroxidase
Equation: 2 a phenolic donor + H2O2 = 2 a phenolic radical donor + 2 H2O
Participants:
- 2 x a phenolic donor [phenolic donor]: CHEBI:139520; formula C6H5OR, charge 0; SMILES *c1ccc(O)cc1
- H2O2 [hydrogen peroxide]: CHEBI:16240; formula H2O2, charge 0; SMILES OO
- 2 x a phenolic radical donor [phenolic radical donor]: CHEBI:139521; formula C6H4OR, charge 0; SMILES *c1ccc([O])cc1
- 2 x H2O [water]: CHEBI:15377; formula H2O, charge 0; SMILES O
Reaction SMILES (left to right): *C1=CC=C(O)C=C1.*C1=CC=C(O)C=C1.[H]OO[H]>>*C1=CC=C([O])C=C1.*C1=CC=C([O])C=C1.[H]O[H].[H]O[H]
Status: approved, chemically balanced.
Gene Ontology function: GO:0140825 lactoperoxidase activity
Cross-references: EcoCyc PEROXID-RXN; MetaCyc PEROXID-RXN
Specific form of: AH2 + H2O2 = A + 2 H2O (RHEA:30275)

Enzymes curated in Swiss-Prot (192 proteins, 55 organisms):
- Aloe vera (Aloe) (Aloe barbadensis): Peroxidase A (P84752; experimental); Peroxidase B (P84753; experimental)
- Amycolatopsis sp. (strain ATCC 39116 / 75iv2): dyp2, Multifunctional dye peroxidase DyP2 (K7N5M8; experimental; PMID:23054399)
- Auricularia auricula-judae (Judas ear fungus) (Tremella auricula-judae): dyp1, Dye-decolorizing peroxidase AauDyP1 (I2DBY1; experimental; PMID:19756587, PMID:23111597, PMID:25153532, PMID:25495127, PMID:25542606)
- Bos taurus (Bovine): LPO, Lactoperoxidase (P80025; physiological direction left-to-right; experimental; PMID:354515, PMID:5338806, PMID:19167310, PMID:19339248, PMID:33882424)
- Bubalus bubalis (Domestic water buffalo): LPO, Lactoperoxidase (A5JUY8; physiological direction left-to-right; experimental; PMID:12071645, PMID:19339248)
- Caenorhabditis elegans: hpx-2, Heme peroxidase 2 (P90820; by similarity); skpo-1, Peroxidase skpo-1 (Q20616; by similarity); mlt-7, Peroxidase mlt-7 (Q23490; experimental; PMID:19406744)
- Exidia glandulosa (Black witches' butter) (Tremella glandulosa): dyp1, Dye-decolorizing peroxidase (I2DBY2; experimental; PMID:23111597)
- Ginkgo biloba (Ginkgo) (Maidenhair tree): Peroxidase (P85317; experimental; PMID:19055540)
- Ipomoea batatas (Sweet potato) (Convolvulus batatas): Anionic peroxidase (O04795); Neutral peroxidase (O04796); pod, Peroxidase 15 (Q9LEH3; experimental; PMID:17936696)
- Mycena epipterygia (Yellow-stemmed mycena): dyp1, Dye-decolorizing peroxidase (I2DBY3; experimental; PMID:23111597)
- Mycetinis scorodonius (Garlic mushroom) (Marasmius scorodonius): msp1, Dye-decolorizing peroxidase msp1 (B0BK71; experimental; PMID:23111597)
- Mycobacterium tuberculosis (strain ATCC 25618 / H37Rv): dyp, Dye-decolorizing peroxidase (I6Y4U9; experimental; PMID:24855650, PMID:34751132)
- Nicotiana tabacum (Common tobacco): Lignin-forming anionic peroxidase (P11965); poxN1, Peroxidase N1 (Q9XIV8; experimental; PMID:10364388)
- Pleurotus pulmonarius (Pale oyster mushroom) (Agaricus pulmonarius): Peroxidase (B3EWG7; experimental)
- Sorghum bicolor (Sorghum) (Sorghum vulgare): Sb03g046810, Cationic peroxidase SPC4 (P84516; experimental; PMID:16650004)
- Zinnia elegans (Garden zinnia) (Zinnia violacea): POD1, Basic peroxidase (Q4W1I8; experimental; PMID:16258008); POD3, Basic peroxidase (Q4W1I9; experimental; PMID:16258008)
- Aedes aegypti (Yellowfever mosquito) (Culex aegypti): pxt, Chorion peroxidase (P82600)
- Anopheles gambiae (African malaria mosquito): pxt, Chorion peroxidase (Q7QH73)
- Arabidopsis thaliana (Mouse-ear cress): PER26, Probable peroxidase 26 (O22862); PER19, Peroxidase 19 (O22959); PER3, Peroxidase 3 (O23044); PER49, Peroxidase 49 (O23237); PER40, Peroxidase 40 (O23474); PER41, Peroxidase 41 (O23609); PER6, Peroxidase 6 (O48677); PER13, Peroxidase 13 (O49293); PER25, Peroxidase 25 (O80822); PER23, Peroxidase 23 (O80912); PER48, Putative Peroxidase 48 (O81755); PER46, Peroxidase 46 (O81772); PER1, Peroxidase 1 (P0DI10); PER33, Peroxidase 33 (P24101); PER22, Peroxidase 22 (P24102); PER58, Peroxidase 58 (P59120); PER59, Peroxidase 59 (Q39034); PER53, Peroxidase 53 (Q42578); PER21, Peroxidase 21 (Q42580); PER71, Peroxidase 71 (Q43387); PER57, Peroxidase 57 (Q43729); PER50, Peroxidase 50 (Q43731); PER27, Peroxidase 27 (Q43735); PER64, Peroxidase 64 (Q43872); PER73, Peroxidase 73 (Q43873); PER2, Peroxidase 2 (Q67Z07); PER44, Peroxidase 44 (Q93V93); PAP26, Bifunctional purple acid phosphatase 26 (Q949Y3); PER55, Peroxidase 55 (Q96509); PER35, Peroxidase 35 (Q96510); PER69, Peroxidase 69 (Q96511); PER9, Peroxidase 9 (Q96512); PER16, Peroxidase 16 (Q96518); PER11, Peroxidase 11 (Q96519); PER12, Peroxidase 12 (Q96520); PER45, Peroxidase 45 (Q96522); PER54, Peroxidase 54 (Q9FG34); PER65, Peroxidase 65 (Q9FJR1); PER72, Peroxidase 72 (Q9FJZ9); PER62, Peroxidase 62 (Q9FKA4); PER63, Peroxidase 63 (Q9FL16); PER52, Peroxidase 52 (Q9FLC0); PER61, Probable peroxidase 61 (Q9FLV5); PER70, Peroxidase 70 (Q9FMI7); PER60, Peroxidase 60 (Q9FMR0); PER10, Peroxidase 10 (Q9FX85); PER38, Peroxidase 38 (Q9LDA4); PER37, Peroxidase 37 (Q9LDN9); PER4, Peroxidase 4 (Q9LE15); PER31, Peroxidase 31 (Q9LHA7); PER32, Peroxidase 32 (Q9LHB9); PER8, Peroxidase 8 (Q9LNL0); PER29, Peroxidase 29 (Q9LSP0); PER30, Peroxidase 30 (Q9LSY7); PER66, Peroxidase 66 (Q9LT91); PER68, Peroxidase 68 (Q9LVL1); PER67, Peroxidase 67 (Q9LVL2); PER56, Peroxidase 56 (Q9LXG3); PER5, Peroxidase 5 (Q9M9Q9); PER42, Peroxidase 42 (Q9SB81); PAP17, Purple acid phosphatase 17 (Q9SCX8); PER36, Peroxidase 36 (Q9SD46); PER15, Peroxidase 15 (Q9SI16); PER14, Peroxidase 14 (Q9SI17); PER17, Peroxidase 17 (Q9SJZ2); PER18, Peroxidase 18 (Q9SK52); PER20, Peroxidase 20 (Q9SLH7); PER34, Peroxidase 34 (Q9SMU8); PER28, Peroxidase 28 (Q9SS67); PER39, Peroxidase 39 (Q9SUT2); PER7, Peroxidase 7 (Q9SY33); PER47, Peroxidase 47 (Q9SZB9); PER51, Peroxidase 51 (Q9SZE7); PER43, Peroxidase 43 (Q9SZH2); PER24, Peroxidase 24 (Q9ZV04)
- Arachis hypogaea (Peanut): PNC1, Cationic peroxidase 1 (P22195); PNC2, Cationic peroxidase 2 (P22196)
- Armoracia rusticana (Horseradish) (Armoracia laphatifolia): PRXC1A, Peroxidase C1A (P00433); PRXC1B, Peroxidase C1B (P15232); PRXC1C, Peroxidase C1C (P15233); PRXC2, Peroxidase C2 (P17179); PRXC3, Peroxidase C3 (P17180); HRPE5, Peroxidase E5 (P59121); HRPA2, Peroxidase A2 (P80679); HRPN, Peroxidase N (Q42517)
- Arthromyces ramosus: Peroxidase (P28313)
- Betula pendula (European white birch) (Betula verrucosa): Peroxidase 1 (P85331); Cationic peroxidase (P85332); Peroxidase 2 (P85333); Peroxidase 3 (P85334); Peroxidase 4 (P85335); Peroxidase 5 (P85351)
- Brassica rapa subsp. rapa (Turnip): Peroxidase P7 (P00434)
- Capra hircus (Goat): LPO, Lactoperoxidase (A0A452E9Y6; physiological direction left-to-right; by similarity)
- Capsicum annuum (Capsicum pepper): Suberization-associated anionic peroxidase 1 (P85999); Suberization-associated anionic peroxidase 2 (P86000); Peroxidase 3 (P86001); Peroxidase 4 (P86002); Peroxidase 5 (P86003); Peroxidase 6 (P86004); Peroxidase 7 (P86006); Peroxidase 8 (P86007); Peroxidase 9 (P86008)
- Catharanthus roseus (Madagascar periwinkle) (Vinca rosea): Peroxidase 1 (P85439)
- Coprinopsis cinerea (Inky cap fungus) (Hormographiella aspergillata): CIP1, Peroxidase (P28314)
- Coprinopsis cinerea (strain Okayama-7 / 130 / ATCC MYA-4618 / FGSC 9003) (Inky cap fungus) (Hormographiella aspergillata): CIP1, Peroxidase (A8NK72)
- Cucumis sativus (Cucumber): Peroxidase 2 (P19135)
- Cycas revoluta (Sago palm): Peroxidase 1 (P85346); Peroxidase 2 (P85347); Peroxidase 3 (P85348); Peroxidase 4 (P85349); Peroxidase 5 (P85431); Peroxidase 6 (P85432); Peroxidase 7 (P85433); Peroxidase 8 (P85434); Peroxidase 9 (P85976)
- Cynara cardunculus var. scolymus (Globe artichoke) (Cynara scolymus): Peroxidase (P84714)
- Daucus carota (Wild carrot): Peroxidase 1 (P86054); Peroxidase 2 (P86055); Peroxidase 3 (P86056); Peroxidase 4 (P86057); Peroxidase 5 (P86058); Peroxidase 6 (P86062); Peroxidase 7 (P86063); Peroxidase 8 (P86064); Peroxidase 9 (P86066); Peroxidase 10 (P86067)
- Drosophila melanogaster (Fruit fly): Pxd, Peroxidase (Q01603); Pxt, Chorion peroxidase (Q9VEG6)
- Equus caballus (Horse): EPX, Eosinophil peroxidase (F6RBT1; physiological direction left-to-right; by similarity)
- Homo sapiens (Human): EPX, Eosinophil peroxidase (P11678; physiological direction left-to-right; curator inference; PMID:12540536); LPO, Lactoperoxidase (P22079; physiological direction left-to-right; curator inference; PMID:12626341)
- Hordeum vulgare (Barley): Peroxidase 1 (P27337); Peroxidase 2 (Q01548)
- Lupinus polyphyllus (Large-leaved lupine): Peroxidase (P16147)
- Medicago truncatula (Barrel medic) (Medicago tribuloides): RIP1, Peroxidase RIP1 (Q40372; by similarity)
- Mesocricetus auratus (Golden hamster): LPO, Lactoperoxidase (Q8R481; physiological direction left-to-right; by similarity)
- Mus musculus (Mouse): Epx, Eosinophil peroxidase (P49290; physiological direction left-to-right; by similarity); Lpo, Lactoperoxidase (Q5SW46; physiological direction left-to-right; curator inference; PMID:34127712)
- Mycolicibacterium paratuberculosis (strain ATCC BAA-968 / K-10) (Mycobacterium paratuberculosis): MAP_0631c, Dye-decolorizing peroxidase (Q743F4; by similarity)
- Nicotiana sylvestris (Wood tobacco) (South American tobacco): Lignin-forming anionic peroxidase (Q02200)
- Oryza sativa subsp. indica (Rice): PRX112, Peroxidase 2 (A2YPX3)
- Oryza sativa subsp. japonica (Rice): PRX74, Peroxidase 1 (P37834); PRX112, Peroxidase 2 (Q0D3N0)
- Pseudotsuga menziesii (Douglas-fir) (Abies menziesii): Peroxidase (P85957)
- Solanum lycopersicum (Tomato) (Lycopersicon esculentum): TAP1, Suberization-associated anionic peroxidase 1 (P15003); TAP2, Suberization-associated anionic peroxidase 2 (P15004); Peroxidase 3 (P85996); Peroxidase 4 (P85998)
- Solanum tuberosum (Potato): Suberization-associated anionic peroxidase (P12437)
- Sulfolobus acidocaldarius (strain ATCC 33909 / DSM 639 / JCM 8929 / NBRC 15157 / NCIMB 11770): cyp119, Cytochrome P450 119 (Q55080)
- Sus scrofa (Pig): EPX, Eosinophil peroxidase (P80550; physiological direction left-to-right; by similarity)
- Taiwanofungus camphoratus (Poroid brown-rot fungus) (Antrodia camphorata): LnP, Low-redox potential peroxidase (C0IW58)
- Triticum aestivum (Wheat): Peroxidase (P15984); Peroxidase (Q05855)
- Vitis rotundifolia (Muscadine grape): Peroxidase 1 (P86103)
- Vitis vinifera (Grape): GSVIVT00023967001, Peroxidase 4 (A7NY33); GSVIVT00037159001, Peroxidase 5 (A7QEU4); Peroxidase 2 (P85994); Peroxidase 6 (P85995); Peroxidase 1 (P86014); Peroxidase 3 (P86015)
- Zea mays (Maize): PER70, Peroxidase 70 (A5H452); PER42, Peroxidase 42 (A5H453); PER66, Peroxidase 66 (A5H454); PER1, Peroxidase 1 (A5H8G4); PER2, Peroxidase 2 (Q9FEQ8)

Literature: PMID:19055540, PMID:17936696, PMID:23054399, PMID:19406744, PMID:19339248, PMID:12071645, PMID:16258008, PMID:16650004, PMID:10364388, PMID:18929642
